# Tropomyosin alpha-3 chain (gene TPM3, UniProt P06753, HMDBP08072, locus 1q21.2); also called Gamma-tropomyosin, Tropomyosin-3, Tropomyosin-5, hTM5

Organism: Homo sapiens
Location: Cytoplasm; cytoskeleton
General function: Cell cycle control, cell division, chromosome partitioning
Specific function: Binds to actin filaments in muscle and non-muscle cells. Plays a central role, in association with the troponin complex, in the calcium dependent regulation of vertebrate striated muscle contraction. Smooth muscle contraction is regulated by interaction with caldesmon. In non-muscle cells is implicated in stabilizing cytoskeleton actin filaments
Domains: Tropomyosin (PF00261)

## Associated metabolites
Calcium

## References
PMID 15489334, PMID 16710414, PMID 19608861, PMID 15302935, PMID 17081983, PMID 16916647, PMID 18083107, PMID 16201836, PMID 1286667, PMID 2869410, PMID 3018581, PMID 3024106, PMID 3418707, PMID 8002995, PMID 7704029, PMID 7663526, PMID 10587521